bisphenol A
Trachemys scripta, Comparative Toxicogenomics Database, MeSH C006780

Effects on cell and tissue processes:
- bisphenol A results in decreased estrogen metabolic process, in Embryonic Structures (PMID 24004940)
